4,4'-bisphenol F
Chironomus riparius, Comparative Toxicogenomics Database, MeSH C008745

4,4'-bisphenol F results in increased expression of mRNA:
- CYP18A1, DRONC (PMID 32593928)
